A lipid-related gene of Rattus norvegicus (LIPID MAPS Proteome Database).

KEGG pathways: Protein processing in endoplasmic reticulum
Reactome pathways: ATF6-alpha activates chaperones; Metabolism; Metabolism of lipids and lipoproteins; Metabolism of proteins; Regulation of cholesterol biosynthesis by SREBP (SREBF); Unfolded Protein Response (UPR)
GO function: metalloendopeptidase activity (IEA)
GO component: cytoplasm (IEA); membrane (IEA)
Domains: Membrane-bound transcription factor site-2 protease; PDZ domain; Peptidase_M50

This is Mbtps2, membrane-bound transcription factor peptidase, site 2 (Rattus norvegicus).